Turtle shell
KEGG drug D09123
Also called: Fresh-water turtle plastron; Tortoise plastron

Properties
  Source: Chinemys reevesii
  Component: Colloid, Fat, calcium salt

Efficacy
  Analeptic

Classification
  Risk category of Japanese OTC drugs > Third-class OTC drugs > Crude drugs > Turtle shell
  Crude drugs > Animals > Reptiles

Comment
  Geoemydidae Turtle plastron

Cross-references
  PubChem: 96025803
